Scheme of mechanisms underlying attenuation of cardiac dysfunction induced by endotoxin, after NG-R1 treatment
Notoginsenoside R1 attenuates cardiac dysfunction in endotoxemic mice: an insight into oestrogen receptor activation and PI3K/Akt signalling. Bing Sun, et al. Br J Pharmacol. 2013 Apr;168(7):1758-1770. PMC3605881, F6

Scheme of mechanisms underlying attenuation of cardiac dysfunction induced by endotoxin, after NG-R1 treatment. The transmembrane TLR-4 recognizes LPS. After binding LPS, TLR-4 recruits the adaptor protein called MyD88, which interacts with IRAKs. IRAKs then interact with TRAF6, resulting in IKKs activation that causes I-κBα phosphorylation. The NF-κB then translocates to the nucleus and binds specific binding sites on DNA to stimulate the expression of inflammatory mediators, including ICAM-1, VCAM-1, iNOS, TNF-α, IL-6 and.IL-1β. NG-R1 increases the expression of ERα via unknown mechanisms. ERα activates the PI3K/Akt signalling pathway, thereby negatively regulating LPS-induced NF-κB-dependent inflammatory responses.

Possible Homo sapiens genes, matched automatically to the figure's text: TLR4, MYD88, TRAF6
